Reaction: NADP(+) (MNXM5) + Ceramide II (MNXM729911) + H2O (WATER) = O2 (MNXM735438) + NADPH (MNXM738702) + Dihydroceramide (MNXM738867)
Not balanced or not checked.

The same reaction in each source database:
- ModelSEED: NADPH + O2 + H+ + Dihydroceramide = H2O + NADP + Ceramide II

Names: Dihydroceramide, NADPH: oxygen oxidoreductase (4-hydroxylating); R06526; dihydroceramide, NADPH: oxygen oxidoreductase (4-hydroxylating)

Source identifiers: ModelSEED rxn04382
MetaNetX MNXR126651
